# 17-O-acetylnorajmaline:NADP+ oxidoreductase
KEGG reaction R05879

Equation
17-O-Acetylnorajmaline + NADP+ <=> 1,2-Dihydrovomilenine + NADPH + H+

Compounds
  NADPH (C00005, C21H30N7O17P3)
  NADP+ (C00006, C21H29N7O17P3)
  H+ (C00080, H)
  1,2-Dihydrovomilenine (C11808, C21H24N2O3)
  17-O-Acetylnorajmaline (C11809, C21H26N2O3)

Substrate-product pairs
  NADPH / NADP+ (RC00001)
  1,2-Dihydrovomilenine / 17-O-Acetylnorajmaline (RC01650)

Pathways
  Indole alkaloid biosynthesis (map00901)
  Metabolic pathways (map01100)
  Biosynthesis of secondary metabolites (map01110)

Modules
  Ajmaline biosynthesis, geissoschizine => ajmaline (M00979)

Enzymes
  1,2-dihydrovomilenine 19,20-reductase (EC 1.3.1.73)

Orthologs
  1,2-dihydrovomilenine 19,20-reductase (DHVR, RR4, K27778)

Cross-references
  RHEA: 12323
